Sorafenib (part 1 of 3)
Danio rerio, Comparative Toxicogenomics Database, MeSH D000077157

Sorafenib results in decreased expression of mRNA:
- a2m2c, a2m2f, a2m3g, aadac, aadacl4, aagab, aarsd1, aatf, abca4a, abcb4, abcb7, abcc1, abcc12, abcc2, abcc4, abcc8, abcd3a, abcd3b, abce1, abcf2a, abcf3, abcg1, abcg2a, abcg4b, abhd11, abhd14a, abhd16a, abhd17b, abhd18, abhd3, abhd8b, abi2b, abl1, ablim1a, ablim3, acaa2, acad11, acad8, acad9, acadl, acadm, acads, acadsb, acadvl, acana, acap1, acbd5a, acbd6, acbd7, ace, ache, acin1b, ackr5, aco2, acot16, acot18, acot20, acot7, acot9.2, acox1, acox3, acp5b, acsl1a, acsl1b, acsl3a, acss2, acta1b, actb1, acte1, actl6a, actmap, actn2b, actn4, actr10, actr1b, actr6, acvrl1, acy3.1, acyp2, ada, ada2b, adam10b, adam15, adam19b, adam23a, adamts15b, adamts18, adamts2a, adamts9, adap2, adarb1a, adarb2, adat2, adck1, adck2, adcy1b, adcy2a, adcy2b, adcy3a, add2, add3b, adgb, adgra1a, adgrb3, adgrd2, adgrf8, adgrg2a, adgrl2a, adgrl2b.1, adgrl3.1, adgrl4, adhfe1, adipoqa, adisspa, adkb, adnpa, adnpb, adoa, adob, adora1b, adra1d, adra2c, adrb1, adrb2b, adsl, adtrp1, aebp2, afap1l1b, aff3, afg1la, afg3l1, afg3l2, aftpha, agfg1b, agmat, ago2, ago4, agpat2, agpat3, agpat5, agr1, agtr2, ahcyl2a, ahcyl2b, ahdc1, ahr1b, ahsa1b, ahsgb, aif1l, aifm1 (PMID 39786591)
- aifm2, aifm4, aig1, aip, aipl1, ajap1, ak5, ak7b, akap11, akap9, akirin1, akr1b1.1, akr1b1.2, akt2, alad, alas1, aldh16a1, aldh3a2a, aldh7a1, aldoaa, aldocb, alg1, alg10, alg14, alg3, alg6, alkbh5, alkbh6, alkbh8, alpl, amd1, amer2, amh, ampd3a, amph, amt, amy2a, anapc1, anapc5, and1, and2, angel1, angptl2b, angptl7, ankdd1a, ankef1a, ankha, ankk1, ankmy2a, ankra2, ankrd10a, ankrd13b, ankrd13c, ankrd24, ankrd27, ankrd28b, ankrd33ba, ankrd45, ankrd49, ankrd50l, ankrd67, ankrd6a, ankrd9, anks1ab, anks1b, anks3, ano10a, ano10b, ano11, ano1a, ano2b, ano8a, anos1a, anp32a, anp32e, anpepa, anpepb.1, antxr1c, anxa11a, anxa13, anxa1b, aox5, ap1ar, ap1b1, ap1g2, ap1m1, ap1s2, ap2m1b, ap2s1, ap3m2, ap3s2, ap4e1, apba1a, apba1b, apba2a, apba2b, apbb2a, apeh1, apex1, aph1b, api5, apln, aplnra, aplnrb, aplp1, apobb.2, apobec2b, apoc1, apooa, apoob, aqp1a.1, aqp4, aqp8a.1, aqp9b, aqr, arap1a, arcn1a, areg, arf2a, arf3a, arf4a, arf6b, arfgap1, arfip2a, arfrp1, arglu1a, arglu1b, arhgap1, arhgap10, arhgap11a, arhgap12b, arhgap15, arhgap17b, arhgap20, arhgap29a, arhgap32a, arhgap44a, arhgap44b, arhgef10, arhgef12a, arhgef12b, arhgef15b, arhgef3, arhgef33, arhgef7a, arhgef7b, arhgef9a, arhgef9b, arid1aa, arid5b (PMID 39786591)
- arid6, arl15b, arl2bp, arl3b, arl3l1, arl4ab, arl6, arl6ip4, arl8bb, armc10, arpc5la, arpc5lb, arr3a, arr3b, arsg, arsh, arsib, arxb, asap1a, asap1b, asb10, asb13b, asb5b, ascl1b, asgr1a, ash2l, asic2, asmt, asmtl, asph, asphd1, asphd2, aspn, aspscr1, asrgl1, astn1, asxl1, asz1, atad1a, atad1b, atad3, atat1, tat, atcaya, atf7b, atg4da, atl1, atl2, atn1, atosa, atp10d, atp11a, atp11b, atp13a1, atp13a2, atp1a1a.5, atp1a3a, atp1a3b, atp1b2a, atp1b2b, atp1b3a, atp1b3b, atp2a2a, atp2a2b, atp2b1a, atp2b1b, atp2b3a, atp2b3b, atp5f1b, atp5f1c, atp5f1d, atp5f1a, atp5mc1, atp5mc3a, atp5mea, atp5mf, atp5mj, atp5pb, atp5pd, atp5po, mt-atp6, atp6ap1a, atp6ap1la, atp6ap1lb, atp6ap2, atp6v0a1b, atp6v0a2a, atp6v0b, atp6v0cb, atp6v0d1, atp6v1aa, atp6v1ab, atp6v1b2b, atp6v1b2a, atp6v1c1a, atp6v1c1b, atp6v1d, atp6v1e1b, atp6v1f, atp6v1g1, atp6v1h, mt-atp8, atp8b3, atp8b4, atpaf1, atpsckmt, atp6v0e2, atrn, atrnl1b, atxn10, atxn1b, atxn2, atxn7l2b, aurkaip1, avpr1aa, avpr1ab, avpr2ab, axl, azin1b, b3galt2, b3gat1a, b3gat1b, b3gat3, b3gnt3.4, b3gnt9, b4galnt1a, b4galt1l, b4galt7, b4gat1, baalca, baalcb, bace1, bace2, bag1, bag6, bag6l, bahd1, baiap2l2a, bap1, barhl1b, barhl2, basp1, bbip1, bbox1, bbs1, bbs2, bbs4, bbs5, bbs7, bcap29, bcl2l1 (PMID 39786591)
- bcl2l11, bcl2l13, bcl2l16, bcl6aa, bcl6b, bcl7a, bcl9l, bco1, bco2b, bdh1, bean1, becn1, bend3, bend7, best1, bhlhe22, bhlhe23, bhlhe40, bhlhe41, bicd1a, bicdl2l, bicra, bin1b, birc6, blk, blm, blmh, blvra, blzf1, bmerb1, bmp1b, bmp3, bmp8a, bms1, bnip1a, bnip1b, bnip3, bnip3lb, bod1l1, bokb, bola3, bop1, bpgm, bphl, bpnt1, brcc3, brd8a, brms1lb, brox, brsk1b, brsk2a, brsk2b, bscl2l, bsg, bsnb, btaf1, btbd10a, abtb3a, btbd17b, btbd3b, btbd6a, btbd8, btr01, btr07, btr18, btr30, bub1, bzw1a, c1galt1la, c1qbp, c1ql3b, c1ql4b, c1qtnf4, c1qtnf5, c25h12orf75, c2cd2l, c2cd5, ca10a, ca16b, ca4c, ca8, cab39l1, cables2a, cables2b, cabp2a, cabp2b, cacna1da, cacna1fb, cacna2d2a, cacna2d2b, cacnb2a, cacnb2b, cacnb4b, cacng2a, cacng2b, cacng3b, cacng4a, cacng6a, cacng6b, cacng8a, cacng8b, cactin, cacybp, cad, cadpsa, cadpsb, cahz, calb2a, calb2b, calcr, calcrlb, calm1a, calm1b, calm2a, calm2b, calm3b, caln2, calr, calr3a, caly, camk1b, camk1db, camk1gb, camk2a, camk2b1, camk2d1, camk2d2, camk2g2, camk2n2b, camk4, camkk1b, camkmt, camkva, camkvb, camkvl, camsap1a, cant1b, canx, cap2, capn10, capn9, caprin1a, caps2, capza1a, carf, carm1, carmil3, cars2, casc3, casd1 (PMID 39786591)
- caskb, casp3a, casp7, castor1, cav1, cav3, cavin4b, cax1, cbln1, cbln2a, cbr1, cbr4, cbsa, zng1a, cbx1b, cbx3a, cbx5, cbx8b, cby1, cccdc110, ccdc124, ccdc126, ccdc127b, ccdc13, ccdc136a, ccdc142, ccdc149b, ccdc160, ccdc166, ccdc180, ccdc181, ccdc186, ccdc187, ccdc28a, ccdc32, ccdc3a, ccdc3b, ccdc47, ccdc51, ccdc69, ccdc80, ccdc80l1, ccdc85al, ccdc88c, ccka, cckb, cckbra, ccl44, ccm2l, ccn1l2, ccn2b, ccn4b, ccnd2b, ccne2, ccnk, ccnl1b, ccnq, ccnt1, ccnt2a, ccnt2b, ccnyl1, ccr6a, ccs, ccsapb, ccser2b, cct3, cct4, cct5, cct6a, cct7, cct8, ccz1, cd247, cd247l, cd248a, cd276, cd302, cd34, cd36, cd59a, cd74b, cd82b, cd99l2, cdadc1, cdan1, cdc14aa, cdc27, cdc34a, cdc37l1, cdc42, cdc42bpb, cdc42ep1a, cdc42ep3, cdca3, cdh10a, cdh13, cdh18a, cdh19, cdh26.2, cdh5, cdh8, cdhr1a, cdipt, cdk10, cdk11b, cdk15, cdk18, cdk20, cdk2ap1, cdk2ap2, cdk4, cdk5, cdk5r2b, cdk8, cdkl1, cdkn1a, cdkn1cb, cdkn2c, cdr2a, cds2, cdx4, cebpz, celf1, celf3b, cenpu, cep112, cep120, cep126, cep128, cep135, cep170ab, cep19, cep43, cep83, cept1b, cerkl, cers1, ces3, cetn2, cetn3, cfap157, cfap206, cfap298, cfap410, cfap53, cfl1, cfl2, cftr, chac2, chadla, chaf1a (PMID 39786591)
- chaf1b, chata, chchd1, chchd10, chchd3b, chchd4a, chchd4b, chchd6a, chchd7, chd5, chd8, chga, chgb, chic2, chkb, chm, chmp2bb, chmp5a, chn1, chordc1a, chpf2, chpfb, chpt1, chrdl2, chrna2b, chrna3, chrna6, chrna8, chrnb2, chrnb3b, chrnb5a, chs1, chs3, chst1, chst11, chst15a, chst2a, chst2b, chst3a, chst3b, chsy3, chtf18, churc1, cib2, cimap1b, cimap1d, cimip5, cinp, cirbpa, cirbpb, ciroz, cisd1, cisha, citb, ckap2l, ckbb, ckmt1, ckmt2a, clasp1a, clasp2, clasrp, clcf1, cldn23l, cldn34a, cldn5b, cldnd1a, cldnk, clec14a, clgn, clic1, clint1a, clint1b, cln5, clockb, clptm1, clptm1l, clstn1, clstn2a, clstn2b, clstn3, clta, cluha, clul1, cmah, cmc2, cmklr2, cmn, cmpk1, cmtr1, cndp2, cnga3a, cnga4, cngb3.2, cnih2, cnksr2b, cnn2, cnnm1, cnnm2b, cnot1, cnot11, cnot2, cnot3a, cnot7, cnpy2, cnpy3, cnrip1a, cnrip1b, cntln, cntn1b, cntn3a.1, cntnap5b, coa3b, coa6, coa8, coasy, cobll1a, cog1, cog5, cog7, col15a1b, col17a1a, col28a1a, col28a1b, col4a3, col4a4, col7a1, col8a1a, col8a2, col9a1b, colgalt2a, colq, commd7, comp, copb1, copb2, cope, copg2, cops2, cops4, cops5, cops8, copz2, coq10b, coq3, coq4, coq5, coro1cb, coro2bb, coro6, mt-co1 (PMID 39786591)
- cox10, cox11, cox14, cox15, cox16, cox18, mt-co2, cox20, mt-co3, cox4i1, cox6c, cox7a2a, cox7a2l, cox8a, cpap, cpe, cpeb1a, cpeb4a, cped1, cplx1, cplx2a, cplx2b, cplx3b, cpne2, cpne3, cpne4a, cpne5a, cpox, cpsf2, cpsf3, cpsf6, cpt1aa, cpt1ab, cpt1b, cpt2, cptp, cpz, crabp1a, crabp2a, cracdlb, cradd, crata, cratb, crb1, crcp, creb3l1, crebbpb, creld1b, creld2, crestin, crfb12, CRFB16, crfb4, crhbp, crip2, crip2l, crk, crmp1, crnkl1, crocc2, crsp7, crtap, crx, cry2, cry3a, cry3b, cry4, cry5, cryba1b, cryba1l1, cryba1l2, crybb1, crybb1l1, crybb1l3, crybb3, cry-dash, crygm2d14, crygm2d15, crygm2d16, crygm2d18, crygm2d7, crygmx, crygn1, cs, cse1l, csf3a, csgalnact2, csk, cskmt, csnk1da, csnk1db, csnk1g2a, csnk1g2b, csnk2a1, csnk2a2b, cspg4bb, cspg5a, cspp1a, csrp1b, csrp2, cstf2, cstpp1, ctbp1, ctbp1l, ctbp2a, ctc1, ctdsplb, cthl, ctnna2, ctnnb1, ctnnb2, ctnnbip1, ctr9, ctsf, cttnbp2, ctu2, cuedc1a, cul1a, cul2, cul3a, cul3b, cul4a, cul5b, cwc15, cwc22, cwc27, cxxc4, cxxc5b, cyb561d2, cyb5a, cyb5d2, cyb5r1, cyc1, cycsb, cyfip2, cygb1, cygb2, cyp11c1, cyp1a, cyp1b1, cyp27a1.1, cyp27a2, cyp27b1, cyp2aa12, cyp2ad6, cyp2p7, cyp2p8, cyp2r1, cyp2y3, cyp39a1 (PMID 39786591)
- cyp3a65, cyp3c3, cyp3c4, cyp46a1.1, cyp46a1.4, cyp4t8, cyth1a, cyth3a, d2hgdh, daam1a, daam1b, dab2, dagla, dalrd3, dapk2a, dapk3, dapp1, dars2, dbndd1, dbpb, dbr1, dbx1a, dcaf12, dcaf5, dcaf6, dcaf7, dcaf8, dclk1a, dclk1b, dclk2a, dclre1a, dclre1b, dcp1b, dcph1, dcps, dct, dctn4, dctn5, dcun1d1, dcun1d3, dcun1d5, ddah1, ddb2, ddc, ddhd1b, ddhd2, ddi2, ddias, ddo, ddost, ddr2a, ddx1, ddx19a, ddx19b, ddx20, ddx24, ddx28, ddx31, ddx39ab, ddx39b, ddx3xa, ddx3xb, ddx42, ddx46, ddx5, ddx51, ddx54, ddx55, ddx56, decr1, dedd, def6b, def8, degs2, dek, dennd11, dennd2c, dennd5a, dennd6b, depdc1, depdc1b, derl1, desi1a, desi1b, det1, dexi, dgat1a, dgcr8, dgkab, dgkza, dgkzb, dglucy, dhps, dhrs11a, dhrs11b.1, dhrs11b.2, dhrs12, dhrs12la, dhrs13a.1, dhrs13a.2, dhrs13l1, dhrs7, dhrs7b, dhrs7ca, dhrs7cb, dhrs9, dhrsx, dhtkd1, dhx15, dhx29, dhx30, dhx32b, dhx34, dhx35, dhx37, dhx57, dhx9, diaph3, dip2ba, dipk1ab, diras1a, dis3, disp2, dixdc1a, dixdc1b, dkk3a, dlat, dlc, dlg1a, dlg1b, dlg2, dlg3, dlgap1b, dlgap2a, dlgap5, dlk2, dll4, dlst, dmap1, dmbx1a, dmbx1b, dnaaf19, dnaaf3l, dnaaf5, dnah9l, dnai3, dnai4, dnaja1, dnaja2a, dnaja2b (PMID 39786591)
- dnaja3a, dnajb11, dnajb2, dnajb4, dnajb5, dnajb6a, dnajb9a, dnajc10, dnajc11a, dnajc11b, dnajc16l, dnajc18, dnajc2, dnajc21, dnajc25, dnajc27, dnajc3a, dnajc3b, dnajc5aa, dnajc5ab, dnajc5ga, dnajc6, dnajc7, dnajc9, dnal4b, dnm1a, dnm1l, dnmt1, dnmt3ab, dnmt3bb.3, dnttip2, doc2b, doc2g, dock7, dock9b, dok1b, dolk, dpf3, dpp3, dpp6b, dpp9, dpy19l3, dpysl3, dpysl4, dpysl5a, dpysl5b, dr1, dram1, drc1, drd2b, drd4a, dre-mir-22a, drg1, drosha, dsela, dsg2.1, dthd1, dtl, dtnba, dtnbp1b, dtwd2, dtx2, dus1l, dus2, dus4l, dusp11, dusp23a, dusp28, dusp5, dut, dym, dync1i1b, dync1li1, dync1li2, dynll1, dynll2a, dynlt5, dyrk1aa, dyrk1ab, dyrk1b, dyrk3, dyrk4, e2f2, e2f3, e2f7, e2f8, e4f1, ece2a, ecel1, ech1, echdc3, eci2, ecpas, ecscr, ecsit, ect2, eda, edar, edem1, edem3, edil3a, ednraa, eef1a1a, eef1a1b, eef1a1l1, eef1e1, eef2k, eeig2a, efemp2b, efhd1, efl1, efna1a, efna2a, efna3a, efnb2a, eftud2, egfl7, egln1a, egln1b, egln2, ehd1b, ehd2b, ehd4, ehmt2, eif1axb, eif2ak3, eif2b3, eif2b5, eif2d, eif3ba, eif3c, eif3l, eif4a1a, eif4bb, eif4e1c, eif4e2, eif4eb, eif4ebp3, eif4enif1, eif4g2a, eif4g3b, eif4h, eif5, eif5a2, ela2, ela2l, elapor2b, elavl1a, elavl1b, elf2b (PMID 39786591)
- elk3, elk4, ell2, elmo1, elmo2, elmod1, eloa, elob, elocb, elovl4a, elovl4b, elp1, elp2, emc1, emc3, emc6, emc7b, emc8, emc9, emid1, emilin2a, emilin2b, eml1, eml2, eml5, eml6, EMP1, emsy, emx2, enc1, endog, eng, engase, enkd1, eno1b, eno2, eno4, enpp1, enpp2, enpp5, enpp6, ensaa, entpd2a.1, entpd2a.2, entpd3, entpd4, entpd8, eny2, eogt, eomesa, ep400, epb41b, epb41l3a, epb41l4a, epd, epdl2, epdr1, ephb1, ephb2a, ephb6, ephx1, epn1a, epn1b, epor, eps8a, eral1, ercc4, ercc6, ercc6l2, erg, ergic2, ergic3, erh, eri2, erich1, erich2, ero1a, esama, esamb, esco2, esd, esm1, espn, espnla, esr1, esr2b, esrra, esyt2b, etf1a, etf1b, etfa, etfdh, ethe1, etnk1, etnppl, etsrp, etv1, eva1ab, eve1, evla, evx1, ewsr1a, exo1, exoc3, exoc3l1, exoc4, exorh, exosc10, ext1a, eya4, ezh2, ezrb, f13a1b, f2rl2, f8a, fa2h, faah, faah2a, fabp10b, fabp1b.1, fabp2, fabp4a, fads6, faf1, fahd1, faima, fam110a, fam110b, fam114a1, fam120b, fam124a, fam131ba, fam131c, fam135a, timcc, fam13b, fam151b, fam161a, fam163aa, fam167b, fam171a2a, fam174b, fam177a1a, fam184aa, fam184ab, fam20b, mims1a, mims1b, fam217bb, fam219ab (PMID 39786591)
- fam222bb, fam228a, fam234b, fam43a, fam43b, fam49al, cyribb, fam76b, fam78ab, sack1e, sack1hb, fam8a1a, fam91a1, tslig3a, fan1, fanca, fancb, fance, fancl, fap, far1, fars2, farsa, farsb, fastkd1, fastkd2, faxca, faxcb, fbl, fbln5, fbln7, fbp2, fbxl15, fbxl18, fbxl5, fbxl8, fbxo11a, fbxo15, fbxo22, fbxo32, fbxo4, fbxo40.2, fbxo45, fbxo46, fbxo8, fbxw11a, fbxw2, fbxw5, fcho1, fdxacb1, fem1a, fes, fetub, fez1, fezf2, fgd5a, fgf11b, fgf13a, fgf13b, fgf14, fgf18a, fgf18b, fgf1a, fgf4, fgf6a, fgf8a, fgf8b, fgfbp3, fgl2a, fhdc1, fhl2a, fhl2b, fhod1, fibcd1b, fibinb, fibpa, fip1l1a, fip1l1b, firrm, fitm1, fitm2, fkbp10a, fkbp10b, fkbp16, fkbp1ab, fkbp4, fkbp5, fkbp8, fkbp9, fkrp, fktn, fli1, fli1rs, flncb, flt1, flt4, fmn2a, fmnl2b, fmnl3, fmoda, fnbp1l, fnbp4, fndc1, fndc10, fndc5b, fnip1, fnta, focad, folr, foxb1a, foxb1b, foxe3, foxg1b, foxg1d, foxi2, foxk2a, foxl2b, foxn1, foxn2b, foxo6b, foxq1a, foxq1b, foxred1, foxred2, fpgt, fpr1, frg1, frmd5b, frmd7, frmpd3, frmpd4, frya, fryb, fsbp, fscn1a, fscn1b, fsd1, fstl4, fstl5, ftr23, ftr51, ftsj3, fubp1, fubp3, fundc2, furinb, fus, fut8a, fut9a, fut9b.3 (PMID 39786591)
- fut9d, fxr2, fxyd7, fyna, fzd10, fzd8b, g2e3, g3bp1, g3bp2b, g6pc1a.1, g6pc3, gabbr1a, gabra1, gabra5, gabrb1, gabrb3, gabrd, gabrr2b, gad1a, gad1b, gad2, gak, galnt10, galnt11, galnt13, galnt16, galnt17, galnt2, galnt6, galnt9, galntl6, galr2b, gamt, ganc, gapdhs, garem1, gars1, gas2b, gas7a, gask1a, gatad1, gatd1, gatm, gba2, gb:ai877918, gbe1b, gbp4, gcdha, gcfc2, gcgrb, gch1, gch2, gclc, gclm, gcnt3, gcnt4b.2, gcnt7, gda, gde1, gdf3, gdf6b, gdi1, gdi2, gdpd1, gdpd2, gdpd3a, gdpd4b, gdpd5a, gdpd5b, gdpgp1, gem, gemin4, gemin5, get3, get4, gfm1, gfm2, gfpt2, gfra1b, gfra4a, gfra4b, gfus.1, gga1, gga3a, ghrb, ghrhrb, gid8b, gigyf2, gimapl, gins2, git2a, gja1b, gja4, gja5a, gja8a, gja8b, gja9b, gjb3, gjb9b, gjc4a.2, gjd2b, gkup, glcci1a, glcea, gle1, glipr2l, glis2a, glmnb, glra3, glrba, glrbb, gls2a, gls2b, glsa, glsl, glt1d1, glt8d1, gltpa, gltpd2a, gmeb2, gmip, gmppaa, gmppab, gmpr2, gna13b, gnai2b, gnao1a, gnao1b, gnaq, gnas, gnat1, gnav1, gnb1a, gnb1b, gnb1l, gnb2, gnb3a, gnb4a, gnb5b, gne, gng13b, gng3, gng7, gng8, gngt1, gngt2a, gngt2b, gnl1, gnl2, gnl3 (PMID 39786591)
- gnptab, gnrh3, gnsb, golga7ba, golim4a, golph3l, golt1ba, gon4la, gorasp1a, gorasp2, got2a, got2b, gp9, gpam, gpbp1l1, gpc1b, gpc5a, gpd1l, gphna, gphnb, gpia, gpkow, gpm6aa, gpm6ab, gpm6ba, gpm6bb, gpn3, gpr107, gpr137bb, gpr142, gpr155b, gpr156, gpr158b, gpr176, gpr180, gpr22a, gpr22b, gpr27, gpr35.1, gpr37a, gpr37l1a, gpr52, gpr61, gpr78a, gpr85, gprc5bb, gprin3b, gps1, gpsm1a, gpsm2, gra, gramd2aa, grapa, grcc10, grhl1, grhl3, gria1a, gria2a, gria2b, gria3a, gria3b, gria4a, gria4b, grik1a, grik1b, grik6, grin1a, grin1b, grin2aa, grin2ab, grin2bb, grin2da, grip1, grip2a, grk7a, grk7b, grm1a, grm2a, grm2b, grm5a, grm6b, grm8b, grpel1, grtp1a, grwd1, gsg1l, gsk3aa, gsk3ba, gspt1l, gstcd, gstt2, gtf2e1, gtf2h2, gtpbp10, gtpbp2b, gucy2d, guk1a, guk1b, gulp1b, gvin1l2, gxylt2, gypc, gys1, h3f3c, haao, habp2, hacd2, hacd3, hacl1, hadh, hadhaa, hadhab, hadhb, hao2, hap1, hapln3, hapstr1a, haus5, haus6, hbae1.3, hbae4, hbbe1.1, hbbe2, hbegfb, hbs1l, hccsb, hcfc1b, hdac1, hdac3, hdac9b, hdc, hdgfl2, hdx, heatr1, heatr3, hebp2, hectd3, hecw2a, heg1, hells, helq, hemgn, hepacama, herc1, herc56.3, hes2.1, hexim1, hey1, hey2, hfm1 (PMID 39786591)
- hhat, hhatlb, hhipl1, hhipl2, hibadhb, hid1a, hif1aa, hif1al2, hif1an, higd1a, hint3, hist1h2a3, hist2h3c, hjv, hk1, hkdc1, hlfa, hlfb, hmbox1a, hmcn1, hmga1a, hmgb1b, hmgb3a, hmgcl, hmgcrb, hmgn6, hmx1, hmx4, hnmt, hnrnpa0a, hnrnpa0b, hnrnpa1a, hnrnpa1b, hnrnpaba, hnrnpabb, hnrnpd, hnrnpdl, hnrnph1, hnrnph1l, hnrnpl, hnrnpl2, hnrnpr, hnrnpua, hnrnpub, hnrnpul1, hnrnpul1l, hnrpkl, homer1b, homer2, hoxa13a, hoxa13b, hoxb13a, hoxc11b, hoxc12a, hoxc12b, hoxc13a, hoxc13b, hp1bp3, hpca, hpf1, hprt1, hprt1l, hrasb, hrob, hs3st1l2, hs3st3l, hsbp1l1, hsc70, hsd11b1lb, hsd17b10, hsd17b12a, hsd17b12b, hsdl1, hsdl2, hsf2, hsp90aa1.1, hsp90ab1, hsp90b1, hspa12b, hspa13, hspa14, hspa4a, hspa4b, hspa4l, hspa5, hspa8b, hspa9, hspb15, hspb3, hspb6, hspd1, htatsf1, htr1aa, htr1ab, htr2cl1, htr5ab, htra1a, htra4, hunk, huwe1, hyal2a, hyal4, hycc1, hycc2, hyou1, iars2, ical1, ice2, icmt, ide, idh1, idh2, idh3a, idh3b, idh3g, ifi27.3, ifi44f4, ifih1, ifit11, ifngr1l, ifngr2, ifrd1, ifrd2, ift20, ift22, igbp1, igf2bp2b, igf2bp3, igfbp7, igfn1.1, igsf11, igsf21a, igsf21b, ihhb, ik, ikbip, ikbkg, il12rb2l, il13ra2, il17rc, il1rapl1b, il2rgb, ildr1b, ilf2, ilf3a, ilf3b, hacl2, immt, imp3, impa2 (PMID 39786591)
- impdh1a, impdh1b, impdh2, inaa, inab, inavaa, ing4, inhbb, ino80b, inpp4aa, inpp4b, inpp5b, inpp5d, inpp5e, inpp5ka, inpp5kb, inppl1a, insm1a, insm2, insyn1, ints11, ints3, ints9, ip6k1, ip6k2a, ip6k2b, ipmkb, ipo11, ipo4, ipo7, ipo9, iqcb1, iqch, iqsec1a, iqsec2a, iqsec2b, iqsec3a, iqsec3b, irak1, ireb2, irf2a, irgq1, irx4b, isl1a, islr2, ist1, itcha, itga11b, itgb1a, itgb6, itm2ba, itm2ca, itm2cb, itpk1a, itpkca, itpr1b, itprip, itsn2b, jac6, jade3, jagn1a, jak2a, jakmip1, jakmip2, jakmip3, jam2a, jam3a, jarid2a, jdp2a, jhy, jmjd4, jmjd6, jmjd7, jph3a, jph3b, june, jupb, kalrnb, kars1, kat14, kat5b, kat7a, katnal1, katnal2, katnb1, kazald3, kbtbd13a, kbtbd2, kbtbd3, kbtbd7, kbtbd8, kcna7, kcnab1b, kcnab2a, kcnb2a, kcnc1a, kcnc1b, kcnc2, kcnc3a, kcnc4, kcnd1, kcnd2, kcnf1b, kcng4b, kcnh1a, kcnh3, kcnh4b, kcnip1b, kcnip3a, kcnip3b, kcnip4a, kcnj11, kcnj11l, kcnj19a, kcnj19b, kcnj1a.2, kcnj1b, kcnj2a, kcnj2b, kcnj3a, kcnj3b, kcnj5, kcnj6, kcnk15, kcnk2a, kcnma1b, kcnq2a, kcnt1b, kcnt2a, kctd1, kctd12.1, kctd12b, kctd13, kctd15a, kctd17, kctd4, kctd5b, kctd6b, kctd7, kdelr2a, kdf1b, kdm2aa, kdm2ab, kdm2ba, kdm5bb, kdm5c, kdm7ab, kdr, keap1a, kel (PMID 39786591)
- kera, kgd4, khdc4, khdrbs1a, khdrbs1b, kiaa0513, kiaa1549la, kiaa1958, kif11, kif16bb, kif1aa, kif21a, kif22, kif25, kif3a, kif4, kif5aa, kifap3a, kifap3b, kifc3, kin, kirrel1b, kiss1, kitlga, kiz, klc3, klf11a, klf2a, klf2b, klf3, klf7b, klf9, klhdc10, klhdc3l, klhl11, klhl13, klhl15, klhl17, klhl18, klhl2, klhl22, klhl23, klhl26, klhl32, klhl38b, klhl4, klhl41a, kmt5b, kpna1, kpna2, kpna3, kpna4, kpna5, kpnb1, ipo5, krt1-19e, krt17, krt222, krt5, krt98, krt99, krtcap2, ksr2, ktn1, kyat3.2, kynu, l3mbtl1, l3mbtl2, lama4, lamb1b, lamb2, lap3, laptm4b, larp4ab, larp7, lars2, lasp1, laynb, lcmt1, lcmt2, lcorl, lct, ldah, ldb1b, ldb2a, ldb2b, ldha, ldhd, ldlrap1b, lemd3, leng9, letm1, letmd1, lfng, lgals3a, lgals8b, lgals9l3, lgalsla, lgi1a, lgi2b, lgi3, lgmn, lhfpl3, lhfpl4a, lhfpl7, lig1, lig3, lig4, limch1b, limk1a, lin28b, lin7c, lin9, linc.setd1ba, lingo1b, lingo2b, lingo4b, lipea, lipeb, lipia, lipt2, lman1, lman2la, lman2lb, lmbr1l, lmbrd2a, lmf2b, lmnb1, lmo2, lmo3, lmod1a, lmod3, lnx2a, lnx2b, loxhd1b, loxl2b, loxl3b, loxl5b, lpar5a, lpar6b, lpcat3, lpgat1, lpin1a, lpin2, lpxn, lratb.1, lratb.2, lratd1, lratd2b, lrba (PMID 39786591)
- lrch1, LOC797812, lrfn2b, lrfn4a, lrfn5b, lrit1b, lrit3a, irag2, lrp6, lrp8, lrpap1, lrpprc, lrrc14b, lrrc15, lrrc17, lrrc31, lrrc32, lrrc34, lrrc38a, lrrc38b, lrrc39, lrrc3ca, lrrc4.1, lrrc4.2, lrrc42, lrrc4cb, lrrc58b, lrrc7, lrrn1, lrrn3a, lrrn3b, lrrtm1, lrrtm2, lrrtm4l1, lrtm2a, lrwd1, lsg1, lsm14ab, lsm7, lta4h, ltbp3, ltv1, luc7l, luc7l3, lum, luzp2, ly6pge, lypla1, lyrm5a, lyve1b, mab21l1, mab21l3, macf1a, macroh2a1, mad1l1, mad2l1bp, madd, mafa, mafaa, mafb, mag, magi1a, magi3a, magoh, maip1, mak, malsu1, mamdc2b, man1a2, man1b1a, maneal, manf, mansc1, maoa, map1b, map1lc3cl, map1sb, map2k2a, map3k20b, map3k22, map3k7, map3k9, map4k1, map4k2, map4k4, map4l, map6a, map6d1, map7b, map7d1b, map7d2a, map7d2b, map7d3, mapda, mapk10, mapk11, mapk14b, mapk15, mapk4, mapk7, mapk8ip1a, mapk8ip3, mapkap1, mapre1b, mapre2, mapre3b, marchf6, marchf8, marcksb, marcksl1b, marf1, mark2a, mark3a, mark3b, marveld2l, mast1b, mast3b, mat2aa, mat2b, matcap2, max, maza, mb21d2, mbd3b, mboat7, mbtps1, mc5ra, mcama, mcamb, mcat, mcf2lb, mcm10, mcm2, mcm3, mcm4, mcm5, mcm6, mcm6l, mcph1, mctp1a, mcts1, mdga1, mdga2a, mdh1aa, mdh1ab, mdm4, me3, mecr, med12, med14 (PMID 39786591)
- med15, med20, med21, med22, med23, med24, med25, med7, mef2ab, mef2ca, mef2cb, megf10, megf11, meox2b, mep1bb, mepceb, metap1, metap2a, metrn, mettl1, mettl15, mettl21a, mettl3, mfap1, mfap3l, mffb, mfge8a, mfge8b, mfn2, mfng, mfrp, mfsd12a, slc68a1a, mfsd13al, mfsd2al1, mfsd2b, slc33a2, mfsd6l, mgarpa, mgat1a, mgat1b, mgat2, mgat4a, mgll, mgme1, mgst3a, mia2, mical2a, micall1b.2, micall2a, micos10, micu2, micu3a, micu3b, mief1, mier1b, mier2, mier3a, mif4gdb, miga1, mindy4, mindy4b, minpp1b, mios, mipa, mipepa, mir124-2, mir124-5, mir16b, mis18a, mis18bp1, misp, misp3, mix23, mkks, mkrn1, mkrn2, mkxb, mlf1, mllt11, mllt1b, mlst8, mlycd, mmadhcb, mmd2a, mmgt1, mmp11a, mmp14b, mmp17b, mmp2, mmp23ba, mmp25b, mmp30, mmrn2a, mn1a, mob1ba, mob1bb, mocs1, mogat2, mogs, mon1ba, morc2, morn2, morn4, mos, mphosph9, mpp2b, mpp3b, mpp4a, mppe1, mpped1, mpripb, mpv17, mpv17l2, mpz, mrap2a, mrasa, mrc1a, mre11a, mrpl1, mrpl10, mrpl12, mrpl13, mrpl15, mrpl16, mrpl17, mrpl18, mrpl19, mrpl2, mrpl20, mrpl23, mrpl24, mrpl28, mrpl3, mrpl30, mrpl36, mrpl37, mrpl38, mrpl4, mrpl40, mrpl41, mrpl43, mrpl45, mrpl46, mrpl48, mrpl49, mrpl51, mrpl53, mrpl57, mrpl9 (PMID 39786591)
- mrps11, mrps12, mrps16, mrps17, mrps18c, mrps21, mrps22, mrps24, mrps25, mrps26, mrps31, mrps5, mrps7, mrrf, mrto4, ms4a17a.17, msantd1, msh2, msh3, msh6, msi2b, msl1b, msl2a, msmp2, msnb, msrb1a, msrb3, mss51, msto1, msx3, mtch2, mtcl3a, mtdha, mtdhb, mterf2, mterf4, mtfr1l, mtg1, mthfr, mthfsd, mtif2, mtmr10, mtmr14, mtmr1a, mtmr1b, mtmr2, mtmr7a, mtmr7b, mtor, mtpap, mtr, mtrr, mttp, mtus1a, mtx1b, muc5.1, mul2, mvb12bb, mxi1, mxra8a, myadmb, mybbp1a, mybl2b, mych, mycla, myct1a, myct1b, myef2, myh14, myhz2, myl1, myl10, myl2a, myl9a, mylipa, mylipb, mylk2, mylk4a, mylk4b, mynn, myo15aa, myo1b, myo1ca, myo1cb, myo3b, myo5ab, myo6a, myo7aa, myo7ab, myo7bb, myo9aa, myot, myoz2b, myrfl, myripa, myripb, myzap, naa15a, naa15b, naa20, naa25, naa30, naa35, naa50, naalad2, nabp1a, nabp2, nacad, nacc1a, nadk2, nae1, naf1, nagpa, nags, naif1, nalcn, nalf1a, nalf2, nanp, nansb, nap1l1, napaa, napgb, nasp, nat10, nat14, nat16, nat8l2, nbn, ncaldb, ncam1b, ncam3, ncapd2, ncaph2, ncbp3, nckap1, nucleolin, ncoa4, ncoa5, ncoa6, ncor1, ncs1a, ndc80, ndel1b, ndfip1, ndnfl, ndor1, ndp, ndrg1b, ndrg3a (PMID 39786591)
- ndrg4, ndufa10, ndufa12, ndufa3, coxfa4b, ndufa4l2a, ndufa9a, ndufab1b, ndufaf1, ndufaf5, ndufaf6, ndufb10, ndufb11, ndufb2, ndufb5, ndufb6, ndufb7, ndufc2, ndufs2, ndufs4, ndufs5, ndufs8a, ndufs8b, ndufv1, necab1, necab2, necab3, necap1, nectin1a, nedd8, nedd8l, neff2, negaly6, nek1, nek4, nell3, neto2a, neu3.1, neu3.2, neurl2, neurod1, neurod4, neurod6a, nexn, nfasca, nfatc2b, nfatc4, nfe2l1a, nfe2l2b, nfe2l3, nfil3-6, nfkbil1, nfrkb, ngb, ngfa, ngs, nherf1a, nherf4a, nhlh2, nhsb, nhsl1a, niban1a, nicn1, nifk, nim1ka, nim1kb, ninl, nip7, nkiras1, nkx2-5, nle1, nlgn2a, nlgn2b, nlgn3b, nlgn4xa, nlk1, nlrp3, nmd3, nme2b.2, nmnat2, nmrk1, nmrk2, nmt1a, nmu, nnt, noa1, noc2l, noc4l, nol10, nol6, nol9, nolc1, nom1, nomo, nono, nop14, nop2, nos1apb, nos2b, notchl, notum1b, npas2, npas4l, npdc1a, npdc1b, npffl, npffr2a, nphp1, nphp4, nploc4, npm1a, npm3, nppc, nppcl, npr1a, nptna, nptnb, nptx1l, nptxrb, nr1d2a, nr1d2b, nr1d4a, nr2c1, nr2e1, nr2e3, nr2f1b, nr4a3, nrap, nrbp1, nrbp2b, nrd1a, nrd1b, nrg2b, nrgna, nrn1b, nrp1b, nrsn1, nrxn1a, nrxn1b, nrxn3b, nsd2, nsfa, nsfl1c, nsmce1, nsmfa, nsun2, nsun4, nsun6, nt5c1ab, nt5c1ba (PMID 39786591)
- nt5c2l1, nt5dc1, nt5e, ntmt1, ntn5, ntng1a, ntng2a, ntng2b, nuak1b, nubpl, nucb1, nucb2a, nucb2b, nucks1b, nudcd2, nudt14, nudt15, nudt21, nudt3b, nudt4a, nudt7, nup133, nup160, nup188, nup210, nup50, nup93, nutf2, nwd1, nwd2, nxf1a, nxn, nxph1, oafa, oard1, oat, oaz1a, oaz1b, oaz2a, obi1, ociad1, ociad2, odad3, odf2b, odf3l2a, ogal, ogdhb, ogdhl, ogfod3, ogfr, ogfrl1, ogt.1, ola1, olfm1a, olfm2a, olfm3a, olfml2bb, olig2, oma1, opa1, opa3, opcml, opn1sw2, opn3, opn4.1, opn4b, opn4xa, opn4xb, opn6b, opn7d, opn8b, optc, orai1b, orai2, orc3, os9, osbp2a, osbpl3b, osbpl7, oscp1b, osgep, osgepl1, osgn1, otc, otoa, otofa, otogl, otub1b, otud4, otud7a, otx1, otx2b, otx5, oxa1l, oxct1a, oxnad1, oxr1a, oxr1b, oxsr1a, oxtrb, p2rx4a, p2rx5, p4ha1b, p4ha2, p4htma, pa2g4a, pa2g4b, pabpn1, pacc1, pacs1a, pacsin1a, pafah1b1b, pafah1b2, pag1, pak1, pak2b, pald1a, palm1a, palm1b, palmda, pals1b, pals2a, pals2b, pam16, pan3, panx2, papss1, paqr3a, paqr4b, paqr5b, paqr9, parga, parla, parlb, parn, parp1, parp10, parp2, parp9, pars2, parvb, parvg, pax10, pax6a, pax6b, paxip1, pbrm1, pbx2, pcbp2, pcca (PMID 39786591)
- pcdh11, pcdh12, pcdh15a, pcdh15b, pcdh18a, pcdh1a4, pcdh1b, pcdh1g18, pcdh1g26, pcdh1g29, pcdh1g30, pcdh1g31, pcdh1g9, pcdh1g27, pcdh1g28, pcdh20, pcgf5a, pcid2, pcloa, pclob, pcmt1, pcna, pcnp, pcnx2, pcnx4, pcolce2a, pcp4a, pcp4l1, pcsk1nl, pcsk5a, pcxb, pcyt1aa, pcyt1ab, pcyt2, pdap1a, pdcb, pdcd11, pdcd2, pdcd2l, pdcl, pde12, pde4a, pde6a, pde6b, pde6c, pde6d, pde6gb, pde8a, pde9ab, pde9ac, pdgfba, pdgfbb, pdgfrb, pdha1a, pdha1b, pdhb, pdia4, pdia5, pdia6, pdia7, pdia8, pdk3a, pdp2, pds5b, pdss1, pdss2, pdxkb, pdzd8, pdzk1, pea15, pear1, pecam1a, pecam1b, pecr, peli1a, pelp1, penka, penkb, per1a, per1b, per2, pex1, pex11b, pex12, pex14, pex16, pex19, pex6, pfkfb1, pfkfb2b, pfkfb4a, pfkfb4b, pfklb, pfkmb, pfkpa, pfkpb, pfn2a, pfn2b, pgam1a, pgap1, pgap2, pgghg, pglyrp2, pgm1, pgm2l1, pgrmc2, phactr3a, phactr3b, phax, phb1, phb2a, phb2b, pheta1, phex, phf12b, phf20a, phf24, phkb, phkg1a, phkg2, phlda1, phpt1, phrf1, phyh, phyhip, phyhiplb, pi4kb, pias2, picalma, picalmb, pigh, pigk, pigo, pigs, pih1d1, pik3ap1, pik3cd, pik3r1, pik3r4, pik3r5, pimr55, pip5k1ba, pip5k1ca, pip5k1cb, pipox, pir, pisd, pitpnab, pitpnb, pitpnbl (PMID 39786591)
- pitpnc1a, pitrm1, pkd2l1, pkdccb, pkhd1l1.1, pkhd1l1.2, pkib, pkn3, pkp4, pla2g15, pla2g6, plaa, plac8l1, plaub, plb1, plcd3b, plcd4b, plcg1, plch2a, plcxd1.1, pld1a, pld1b, pld7, plekha2, plekha8, plekhf2, plekhg5a, plekhg6, plekhg7, plekhj1, plekho1a, plekho1b, plekhs1.2, plin6, plk1, plk2a, plk2b, plk4, pllp, plod1a, plod2, plp1b, plpbp, plpp1b, plpp6, plppr2a, plppr3b, plppr4a, plppr5a, pls3, plvapb, plxdc2b, pm20d1.1, pmela, pmelb, pmpca, pnisr, pnkd, pnkp, pnn, pnp5a, pnp6, pnpla3, pnpla4, pnpo, podxl, pof1b, pofut2, pofut4, poglut1, pola1, pola2, polb, pold1, pold3, poldip2, pole4, polg2, polh, polk, polr1a, polr1b, polr2b, polr2d, polr3b, polr3e, polr3glb, pomgnt1, pomgnt2, pomt1, ponzr3, ponzr4, pop7, pora, porb, porcn, postna, pou3f1, pou4f1, pou4f4, ppa1b, ppa2, pparda, ppargc1b, ppdpfa, ppef2a, ppfia1, ppfia2, pphln1, ppib, ppic, ppih, ppil4, ppil6, ppip5k1b, ppl, ppm1bb, ppm1db, ppm1g, ppm1nb, ppme1, ppp1caa, ppp1cc, ppp1r11, ppp1r13ba, ppp1r14aa, ppp1r14ab, ppp1r14ba, ppp1r14bb, ppp1r14c, ppp1r17, ppp1r18, ppp1r3aa, ppp1r3f, ppp1r42, ppp1r7, ppp2cb, ppp2r1ba, ppp2r1bb, ppp2r2ab, ppp2r2ba, ppp2r2bb, ppp2r2d, ppp2r5ca, ppp2r5cb, ppp2r5d, ppp2r5ea, ppp3ca, ppp3cb, ppp3cca (PMID 39786591)
